HSPA7 (Homo sapiens): relations recorded in Comparative Toxicogenomics Database
Gene-to-gene relations here were derived automatically, often by joining two papers through a shared chemical. They need not mean that one gene acts on the other.

HSPA7 has its state changed by ADIPOQ [PMID 19081562, 27156127]; AKR1C3 [PMID 19010312, 20036328, 27156127]; BMP15 [PMID 22366471, 27156127]; BMP2 [PMID 23313114, 27156127]; CGA [PMID 19501113, 20378682, 22451503, 27156127]; CGB3 [PMID 8263139, 18191855, 19368227, 20130263, 22429990, 22461451 and 2 more]; CGB5 [PMID 8263139, 18191855, 19368227, 20130263, 22429990, 22461451 and 2 more]; CGB8 [PMID 8263139, 18191855, 19368227, 20130263, 22429990, 22461451 and 2 more]; COMT [PMID 15288375, 27156127]; CYP19A1 [PMID 9435150, 16024248, 16030167, 16054388, 16569475, 21259292 and 4 more]; CYP1A1 [PMID 27156127, 31374317]; CYP2C19 [PMID 9714305, 27156127]; ESR1 [PMID 16061840, 27156127]; ESRRA [PMID 20351196, 27156127]; FGF8 [PMID 27156127]; FGF9 [PMID 22798350, 27156127]; FSHB [PMID 8263139, 17028438, 18535249, 19081562, 19501113, 22067323 and 12 more]; GDF9 [PMID 22366471, 27156127]; HSD17B1 [PMID 16054388, 18855374, 27156127]; HSD17B12 [PMID 16166196, 17280614, 17641292, 27156127]; HSD17B2 [PMID 16054388, 27156127]; HSD17B4 [PMID 16054388, 27156127]; HSD17B7 [PMID 16054388, 27156127]; IGF1 [PMID 17656051, 19081562, 21239528, 21315524, 22798350, 23152920 and 2 more]; IGF2 [PMID 24055520, 27156127].
HSPA7 has its state changed by LHB [PMID 8263139, 19394185, 23433069, 27156127]; NAMPT [PMID 23315983, 27156127]; PRL [PMID 2943108, 12650681, 27156127]; SULT1E1 [PMID 27156127]; TGFB1 [PMID 18635743, 27156127]; TNF [PMID 16030167, 27156127].
HSPA7 is affected by 17beta-estradiol [PMID 27156127]; 3,3',5,5'-tetrabromobisphenol A [PMID 36126549]; Silver [PMID 26014281, 28959546]; Sodium salicylate [PMID 10328874]; acetylsalicylic acid [PMID 10328874]; benzo[a]pyrene [PMID 27901495]; bisphenol A [PMID 31601247, 36126549]; bortezomib [PMID 15509775]; cadmium atom [PMID 33559965]; cadmium dichloride [PMID 17454561]; cannabidiol [PMID 26504004]; chloropicrin [PMID 26352163]; cycloheximide [PMID 9113384]; fulvestrant [PMID 31601247]; ibuprofen [PMID 10328874]; meclofenamic acid [PMID 10328874]; mercury dichloride [PMID 17454561]; methylisothiazolinone [PMID 31629900]; nabumetone [PMID 10328874]; paclitaxel [PMID 15907983]; piroxicam [PMID 10328874]; silver(1+) nitrate [PMID 22831968]; sodium arsenite [PMID 9113384]; sulindac [PMID 10328874]; valproic acid [PMID 29154799].
HSPA7 is in a complex with ESR1.